Left side:
- 1,2-diheptanoyl-sn-glycero-3-phosphocholine: CHEBI:138195; formula C22H44NO8P, charge 0; SMILES CCCCCCC(=O)OC[C@H](COP(=O)([O-])OCC[N+](C)(C)C)OC(=O)CCCCCC
- all-trans-retinol--[retinol-binding protein]: GENERIC:14428; reactive part all-trans-retinol (CHEBI:17336); reactive part an L-alpha amino acid residue (CHEBI:83228)
Right side:
- all-trans-retinyl heptanoate: CHEBI:138724; formula C27H42O2, charge 0; SMILES CCCCCCC(=O)OC/C=C(C)/C=C/C=C(C)/C=C/C1=C(C)CCCC1(C)C
- 2-heptanoyl-sn-glycero-3-phosphocholine: CHEBI:138266; formula C15H32NO7P, charge 0; SMILES CCCCCCC(=O)O[C@H](CO)COP(=O)([O-])OCC[N+](C)(C)C
- apo--[retinol-binding protein]: GENERIC:14426; reactive part an L-alpha amino acid residue (CHEBI:83228)
Reaction SMILES (left to right): CCCCCCC(=O)OC[C@H](COP(=O)([O-])OCC[N+](C)(C)C)OC(=O)CCCCCC.CC1=C(/C=C/C(C)=C/C=C/C(C)=C/CO)C(C)(C)CCC1.*N[C@@H](*)C(*)=O>>CCCCCCC(=O)OC/C=C(C)/C=C/C=C(C)/C=C/C1=C(C)CCCC1(C)C.CCCCCCC(=O)O[C@H](CO)COP(=O)([O-])OCC[N+](C)(C)C.*N[C@@H](*)C(*)=O
Status: approved, chemically balanced.

Enzymes curated in Swiss-Prot (4 proteins, 4 organisms):
- Mus musculus (Mouse): Lrat, Lecithin retinol acyltransferase (Q9JI60; physiological direction left-to-right; experimental; PMID:20628054, PMID:28758396)
- Bos taurus (Bovine): LRAT, Lecithin retinol acyltransferase (Q9BGL2; physiological direction left-to-right; by similarity)
- Homo sapiens (Human): LRAT, Lecithin retinol acyltransferase (O95237; physiological direction left-to-right; by similarity)
- Rattus norvegicus (Rat): Lrat, Lecithin retinol acyltransferase (Q9JI61; physiological direction left-to-right; by similarity)

Literature: PMID:20628054, PMID:28758396

These participants make up RHEA:55320: 1,2-diheptanoyl-sn-glycero-3-phosphocholine + all-trans-retinol--[retinol-binding protein] = all-trans-retinyl heptanoate + 2-heptanoyl-sn-glycero-3-phosphocholine + apo--[retinol-binding protein]
Gene Ontology function: GO:0047173 phosphatidylcholine-retinol O-acyltransferase activity
Specific form of: all-trans-retinol--[retinol-binding protein] + a 1,2-diacyl-sn-glycero-3-phosphocholine = apo--[retinol-binding protein] + an all-trans-retinyl ester + a 2-acyl-sn-glycero-3-phosphocholine (RHEA:17469)
